D-glycero-D-manno-heptose 7-phosphate biosynthesis in Shewanella sp. (strain W3-18-1)

Class: Carbohydrate biosynthesis

Sub-pathway: D-glycero-alpha-D-manno-heptose 7-phosphate and D-glycero-beta-D-manno-heptose 7-phosphate from sedoheptulose 7-phosphate
Step 1 of 1: Phosphoheptose isomerase, gene gmhA (Sputw3181_3836), UniProt A1RPP6, EC 5.3.1.28
  2 D-sedoheptulose 7-phosphate = D-glycero-alpha-D-manno-heptose 7-phosphate + D-glycero-beta-D-manno-heptose 7-phosphate [RHEA:27489]
  Cofactors: Zn(2+)
  Location: Cytoplasm
  Evidence for the pathway: by sequence model
